FAXDC2: pathway-derived functional interactions
Reactome functional interaction network. Organism: Homo sapiens.

- FAXDC2 is acted on by [expression control] GATA2.